Possible Homo sapiens genes, matched automatically to the figure's text: YES1, CD79A, ETFA

Caption: Suggested biopsy-avoiding diagnostic pathway for coeliac disease. On the right is the process for an asymptomatic or at-risk child. A positive anti-TG2 result should lead to biopsies and histological analysis for diagnosis. Potential celiac disease suggests further follow-up.
Paper: AGA Clinical Practice Update on Diagnosis and Monitoring of Celiac Disease: Changing Utility of Serology and Histologic Measures: Expert Review. Steffen Husby, et al. Gastroenterology. ;156(4):885-889. PMC6409202, F1
Pathway figure: Suggested biopsy-avoiding diagnostic pathway for coeliac disease
